Organism: Bacillus amyloliquefaciens FZB42
Source: RegPrecise 3
Regulator type: Transcription factor
Regulation mode: repressor
Size: 9 genes in 2 operons
Method: comparative genomics reconstruction; positions are relative to the first gene's start codon

Regulated operons:
Operon hisZ-hisG-hisD-hisB-hisH-hisA-hisF-hisIE
  Site: CATATTAGCGAACTAAAGGA at -61 (score 5.3)
  hisZ (RBAM_032140): ATP phosphoribosyltransferase regulatory subunit (EC 2.4.2.17)
  hisG (RBAM_032130): ATP phosphoribosyltransferase catalytic subunit (EC 2.4.2.17)
  hisD (RBAM_032120): Histidinol dehydrogenase (EC 1.1.1.23)
  hisB (RBAM_032110): Imidazoleglycerol-phosphate dehydratase (EC 4.2.1.19)
  hisH (RBAM_032100): Imidazole glycerol phosphate synthase amidotransferase subunit (EC 2.4.2.-)
  hisA (RBAM_032090): Phosphoribosylformimino-5-aminoimidazole carboxamide ribotide isomerase (EC 5.3.1.16)
  hisF (RBAM_032080): Imidazole glycerol phosphate synthase cyclase subunit (EC 4.1.3.-)
  hisIE (RBAM_032070): Phosphoribosyl-AMP cyclohydrolase (EC 3.5.4.19) / Phosphoribosyl-ATP pyrophosphatase (EC 3.6.1.31)
Operon yuiF
  Site: TACATTAGCAAACTAAAGGA at -39 (score 5.7)
  yuiF (RBAM_029090): Histidine permease

Regulon: HisR regulon
Biological process: Histidine biosynthesis
Effector: Histidine
Regulator family: TrpR
Regulator locus tag: RBAM_006980
Regulog: HisR - Bacillales
